Chemical structure of the analytes and metabolic pathway of sildenafil
Functional Measurement of CYP2C9 and CYP3A4 Allelic Polymorphism on Sildenafil Metabolism. Peng-fei Tang, et al. Drug Des Devel Ther. 2020;14:5129-5141. PMC7699448, F1
